Organism: Listeria monocytogenes serovar 1/2a (strain ATCC BAA-679 / EGD-e)

Member: tRNA (guanine-N(7)-)-methyltransferase, gene trmB (lmo1615), UniProt Q8Y6R8, EC 2.1.1.33
  guanosine(46) in tRNA + S-adenosyl-L-methionine = N(7)-methylguanosine(46) in tRNA + S-adenosyl-L-homocysteine [RHEA:42708]
  Evidence for the pathway: by sequence model

Pathway: N(7)-methylguanine-tRNA biosynthesis (trna modification) in Listeria monocytogenes serovar 1/2a (strain ATCC BAA-679 / EGD-e).
